Reaction: Neamine + S-Adenosyl-L-methionine + Reduced acceptor <=> 4'-Oxonebramine + L-Methionine + 5'-Deoxyadenosine + Acceptor + H2O
KEGG reaction R11275

Equation:
Neamine + S-Adenosyl-L-methionine + Reduced acceptor <=> 4'-Oxonebramine + L-Methionine + 5'-Deoxyadenosine + Acceptor + H2O

Compounds:
- H2O (C00001, H2O)
- S-Adenosyl-L-methionine (C00019, C15H22N6O5S)
- Acceptor (C00028)
- Reduced acceptor (C00030)
- L-Methionine (C00073, C5H11NO2S)
- Neamine (C01441, C12H26N4O6)
- 5'-Deoxyadenosine (C05198, C10H13N5O3)
- 4'-Oxonebramine (C21258, C12H24N4O5)

Substrate-product pairs:
- Neamine / 4'-Oxonebramine (RC03406)

Pathways:
- Neomycin, kanamycin and gentamicin biosynthesis (map00524)
- Biosynthesis of secondary metabolites (map01110)

Orthologs:
- radical SAM diol-dehydratase (aprD4, K20575)
